Pathway figure: Changes in Glycolytic Pathway in SARS-COV 2 Infection and Their Importance in Understanding the Severity of COVID-19
Paper: Changes in Glycolytic Pathway in SARS-COV 2 Infection and Their Importance in Understanding the Severity of COVID-19. Adalberto Fernandes Santos, et al. Front Chem. 2021;9:685196. PMC8461303, F1

Caption: Changes that can occur in the glycolytic pathway in COVID-19. When immune cells are resting, glucose is metabolised via the glycolytic pathway, yielding pyruvate as a product. This substrate is subsequently used in the tricarboxylic acid cycle (TCA) to form intermediates that will be processed by oxidative phosphorylation to produce 32 molecules of ATP, for each molecule of glucose. When immune cells are activated or hypoxic, glucose metabolism is reprogrammed. There is an increase in the type 1 alpha hypoxia-inducing factor (HIFa), which inhibits pyruvate dehydrogenase enzyme complex (PDH). Pyruvate is thus transformed into lactate by the action of lactate dehydrogenase (LDH). But this mechanism motivates the capture of more glucose for the synthesis of further ATP molecules. There is also activation of the pentose phosphate (PPP) pathway that produces ribose and NADPH. The latter can be used by immune cells through the actions of NADPH oxidase to produce reactive oxygen species (ROS).
